Organism: Burkholderia cepacia AMMD
Source: RegPrecise 3
Regulator type: Transcription factor
Regulation mode: activator (repressor)
Size: 1 genes in 1 operons
Method: comparative genomics reconstruction; positions are relative to the first gene's start codon

Regulated operons:
Operon copZ
  Site: ACCTTCCCACCATGGCAAGCT at -64 (score 5.9)
  copZ (Bamb_3036): Copper chaperone

Regulon: CueR regulon
Biological process: Copper resistance
Effector: Copper ion, (Cu+)
Regulator family: MerR
Regulator locus tag: Bamb_2255
Regulog: CueR - Burkholderia
